D-glycero-D-manno-heptose 7-phosphate biosynthesis in Salmonella typhimurium (strain LT2 / SGSC1412 / ATCC 700720)

Class: Carbohydrate biosynthesis

Sub-pathway: D-glycero-alpha-D-manno-heptose 7-phosphate and D-glycero-beta-D-manno-heptose 7-phosphate from sedoheptulose 7-phosphate
Step 1 of 1: Phosphoheptose isomerase, gene gmhA (STM0310), UniProt P63223, EC 5.3.1.28
  2 D-sedoheptulose 7-phosphate = D-glycero-alpha-D-manno-heptose 7-phosphate + D-glycero-beta-D-manno-heptose 7-phosphate [RHEA:27489]
  Cofactors: Zn(2+)
  Location: Cytoplasm
  Evidence for the pathway: by sequence model
